lyve1a (ZFIN:ZDB-GENE-031118-138)
Organism: Danio rerio
Type: Gene Ontology causal activity model

Annotated activities:
- lyve1a has hyaluronic acid binding [DOI:10.4236/cellbio.2013.24026]
- lyve1a acts causally upstream of or within lymphangiogenesis [DOI:10.4236/cellbio.2013.24026]